SSU72 (SSU72 homolog, RNA polymerase II CTD phosphatase)
Homo sapiens, DEPOD

Protein substrates and sites (1):
- POLR2A (RNA polymerase II subunit A): Ser-1619,Ser-1647,Ser-1661,Ser-1675,Ser-1689,Ser-1703,Ser-1717,Ser-1731,Ser-1766,Ser-1794 SYSPTsPSYSP (in vitro and in vivo); PMID 15125841
